ModelSEED biochemistry: compounds

WBA (cpd24921): formula C73H81O38, charge 0, mass 1564.0; SMILES Cc1cc(/C=C/C(=O)OC[C@@H]2OC(OC3=Cc4c(O)cc(O)cc4OC3=C3C=C[C](O)C=C3)[C@@H](OC3O[C@@H](COC(=O)/C=C/c4ccc(O)c(OC5O[C@H](CO)[C@@H](O)[C@@H](O)[C@H]5O)c4)[C@H](O)[C@H](O)[C@@H]3O)[C@@H](O)[C@H]2O)ccc1OC1O[C@@H](COC(=O)/C=C/c2ccc(O)c(OC3O[C@H](CO)[C@@H](O)[C@@H](O)[C@H]3O)c2)[C@H](O)[C@H](O)[C@@H]1O; InChIKey UDJHLLZYOGNRKW-YABVONNZSA-N; synonyms Wedding Bells Anthocyanin; Wedding Bells anthocyanin; MetaCyc CPD-7841
delphinidin 3-O-(6''-O-malonyl)-beta-glucoside-5'-O-beta-glucoside (cpd24929): formula C30H31O20, charge -1, mass 712.0; SMILES O=C([O-])CC(=O)OC[C@H]1OC(Oc2cc3c([O-])cc(O)cc3[o+]c2-c2cc(O)c(O)c(OC3O[C@H](CO)[C@@H](O)[C@H](O)[C@H]3O)c2)[C@H](O)[C@@H](O)[C@@H]1O; InChIKey YHLZPXCREROAPG-JMYCNATMSA-M; MetaCyc CPD-7863
2-heneicosanone (cpd24947): formula C21H42O, charge 0, mass 310.0; SMILES CCCCCCCCCCCCCCCCCCCC(C)=O; InChIKey VUVUIDMZOWHIIJ-UHFFFAOYSA-N; synonyms heneicosa-2-one; MetaCyc CPD-7891
2-hentriacontanone (cpd24948): formula C31H62O, charge 0, mass 450.0; SMILES CCCCCCCCCCCCCCCCCCCCCCCCCCCCCC(C)=O; InChIKey KTGKDWJBRNYLBP-UHFFFAOYSA-N; synonyms hentriaconta-2-one; MetaCyc CPD-7892
2-heptacosanone (cpd24949): formula C27H54O, charge 0, mass 394.0; SMILES CCCCCCCCCCCCCCCCCCCCCCCCCC(C)=O; InChIKey MJEFMWGOVVCQIK-UHFFFAOYSA-N; synonyms heptacosa-2-one; MetaCyc CPD-7893
2-heptadecanone (cpd24950): formula C17H34O, charge 0, mass 254.0; SMILES CCCCCCCCCCCCCCCC(C)=O; InChIKey TVTCXPXLRKTHAU-UHFFFAOYSA-N; synonyms 2-heptadeconone; heptadecan-2-one; MetaCyc CPD-7894
2-nonacosanone (cpd24951): formula C29H58O, charge 0, mass 422.0; SMILES CCCCCCCCCCCCCCCCCCCCCCCCCCCC(C)=O; InChIKey LSNQHUIPBPTUCQ-UHFFFAOYSA-N; synonyms nonacosa-2-one; MetaCyc CPD-7895
2-nonadecanone (cpd24952): formula C19H38O, charge 0, mass 282.0; SMILES CCCCCCCCCCCCCCCCCC(C)=O; InChIKey IEDKVDCIEARIIU-UHFFFAOYSA-N; synonyms nonadeca-2-one; MetaCyc CPD-7896
2-pentacosanone (cpd24953): formula C25H50O, charge 0, mass 366.0; SMILES CCCCCCCCCCCCCCCCCCCCCCCC(C)=O; InChIKey CDTIEPBCRWXMBD-UHFFFAOYSA-N; synonyms pentacosa-2-one; MetaCyc CPD-7897
2-pentadecanone (cpd24954): formula C15H30O, charge 0, mass 226.0; SMILES CCCCCCCCCCCCCC(C)=O; InChIKey CJPNOLIZCWDHJK-UHFFFAOYSA-N; synonyms methyl tridecyl ketone; pentadecan-2-one; MetaCyc CPD-7898; reaction: H+ + 3-keto palmitic acid => CO2 + 2-pentadecanone (rxn41223)
2-tricosanone (cpd24955): formula C23H46O, charge 0, mass 338.0; SMILES CCCCCCCCCCCCCCCCCCCCCC(C)=O; InChIKey HMGAHRPPRPQDAS-UHFFFAOYSA-N; MetaCyc CPD-7899
2-tridecanone (cpd24957): formula C13H26O, charge 0, mass 198.0; SMILES CCCCCCCCCCCC(C)=O; InChIKey CYIFVRUOHKNECG-UHFFFAOYSA-N; synonyms methyl undecyl ketone; tridecan-2-one; MetaCyc CPD-7901; reaction: H+ + 3-oxo-myristate => CO2 + 2-tridecanone (rxn22039)
siroheme amide (cpd24958): formula C42H38FeN5O15, charge -7, mass 918.0; SMILES C[C@@]1(CC(N)=O)C2=CC3=[N+]4C(=C(CCC(=O)[O-])C3=CC(=O)[O-])[CH-]c3c(CCC(=O)[O-])c(CC(=O)[O-])c5[n]3[Fe-2]43[N+]4=C(C=C([C@H]1CCC(=O)[O-])[NH+]23)[C@@](C)(CC(=O)[O-])[C@H](CCC(=O)[O-])C4=C5; InChIKey XAGXVBGYRGGZTJ-MFRBLRMISA-G; MetaCyc CPD-7903; reaction: Fe+2 + siroamide <=> 2 H+ + siroheme amide (rxn24696)
2-tritriacontanone (cpd24959): formula C33H66O, charge 0, mass 478.0; SMILES CCCCCCCCCCCCCCCCCCCCCCCCCCCCCCCC(C)=O; InChIKey NJPSQBXYMKTWBI-UHFFFAOYSA-N; MetaCyc CPD-7904
4-heneicosene (cpd24960): formula C21H42, charge 0, mass 294.0; SMILES CCC/C=C/CCCCCCCCCCCCCCCC; InChIKey OXMNNDGSBHLYIE-VQHVLOKHSA-N; MetaCyc CPD-7905
4-hentriacontene (cpd24961): formula C31H62, charge 0, mass 434.0; SMILES CCC/C=C/CCCCCCCCCCCCCCCCCCCCCCCCCC; InChIKey SQDCJZCRERDHLI-VQHVLOKHSA-N; MetaCyc CPD-7906
4-heptacosene (cpd24963): formula C27H54, charge 0, mass 378.0; SMILES CCC/C=C/CCCCCCCCCCCCCCCCCCCCCC; InChIKey NHBKHTYIEKWPHC-VQHVLOKHSA-N; MetaCyc CPD-7908
4-nonacosene (cpd24964): formula C29H58, charge 0, mass 406.0; SMILES CCC/C=C/CCCCCCCCCCCCCCCCCCCCCCCC; InChIKey XYQBXBMXPBVKSZ-VQHVLOKHSA-N; MetaCyc CPD-7909
4-pentacosene (cpd24965): formula C25H50, charge 0, mass 350.0; SMILES CCC/C=C/CCCCCCCCCCCCCCCCCCCC; InChIKey GZFXNQWFSFSWMF-VQHVLOKHSA-N; MetaCyc CPD-7910
4-tricosene (cpd24966): formula C23H46, charge 0, mass 322.0; SMILES CCC/C=C/CCCCCCCCCCCCCCCCCC; InChIKey JZESIUDLLVDDFR-VQHVLOKHSA-N; MetaCyc CPD-7911
6,9-nonacosadiene (cpd24970): formula C29H56, charge 0, mass 404.0; SMILES CCCCC/C=C/C/C=C/CCCCCCCCCCCCCCCCCCC; InChIKey MLGJAECFTZFKSQ-GRAPOSQESA-N; MetaCyc CPD-7915
6,9-heptacosadiene (cpd24971): formula C27H52, charge 0, mass 376.0; SMILES CCCCC/C=C/C/C=C/CCCCCCCCCCCCCCCCC; InChIKey MXYKTCVNLAEVMT-GRAPOSQESA-N; MetaCyc CPD-7916
6-hentriacontene (cpd24972): formula C31H62, charge 0, mass 434.0; SMILES CCCCC/C=C/CCCCCCCCCCCCCCCCCCCCCCCC; InChIKey JMKCWKMHDPYHQE-ACCUITESSA-N; MetaCyc CPD-7917
6-heptacosene (cpd24973): formula C27H54, charge 0, mass 378.0; SMILES CCCCC/C=C/CCCCCCCCCCCCCCCCCCCC; InChIKey GPUJFECDTCHKHN-ACCUITESSA-N; MetaCyc CPD-7918
6-nonacosene (cpd24974): formula C29H58, charge 0, mass 406.0; SMILES CCCCC/C=C/CCCCCCCCCCCCCCCCCCCCCC; InChIKey SMJMXXKSNDPQLQ-ACCUITESSA-N; MetaCyc CPD-7919
6-pentacosene (cpd24975): formula C25H50, charge 0, mass 350.0; SMILES CCCCC/C=C/CCCCCCCCCCCCCCCCCC; InChIKey AEXGFEKDVWIAJU-ACCUITESSA-N; MetaCyc CPD-7920
9,12-nonacosadiene (cpd24976): formula C29H56, charge 0, mass 404.0; SMILES CCCCCCCC/C=C/C/C=C/CCCCCCCCCCCCCCCC; InChIKey QKIQKCIRLFFCGE-VQTMXSGGSA-N; MetaCyc CPD-7921
9,12-hentriacontadiene (cpd24977): formula C31H60, charge 0, mass 432.0; SMILES CCCCCCCC/C=C/C/C=C/CCCCCCCCCCCCCCCCCC; InChIKey CUXQCIHYTBJCLQ-VQTMXSGGSA-N; MetaCyc CPD-7922
9,12-heptacosadiene (cpd24978): formula C27H52, charge 0, mass 376.0; SMILES CCCCCCCC/C=C/C/C=C/CCCCCCCCCCCCCC; InChIKey DJRKXPOZYXZULE-VQTMXSGGSA-N; MetaCyc CPD-7928
9-hentriacontene (cpd24979): formula C31H62, charge 0, mass 434.0; SMILES CCCCCCCC/C=C/CCCCCCCCCCCCCCCCCCCCC; InChIKey LYSGEHYFDZAOAX-HTXNQAPBSA-N; MetaCyc CPD-7929
9-heptacosene (cpd24980): formula C27H54, charge 0, mass 378.0; SMILES CCCCCCCC/C=C/CCCCCCCCCCCCCCCCC; InChIKey WWHBGRQNRIORRZ-HTXNQAPBSA-N; MetaCyc CPD-7930
9-nonacosene (cpd24981): formula C29H58, charge 0, mass 406.0; SMILES CCCCCCCC/C=C/CCCCCCCCCCCCCCCCCCC; InChIKey LPRICKRYSNFONS-HTXNQAPBSA-N; MetaCyc CPD-7931
9-pentacosene (cpd24982): formula C25H50, charge 0, mass 350.0; SMILES CCCCCCCC/C=C/CCCCCCCCCCCCCCC; InChIKey YJTCMKZGFBOKQS-HTXNQAPBSA-N; MetaCyc CPD-7932
(9E)-tricos-9-ene (cpd24983): formula C23H46, charge 0, mass 322.0; SMILES CCCCCCCC/C=C/CCCCCCCCCCCCC; InChIKey IGOWHGRNPLFNDJ-HTXNQAPBSA-N; synonyms (E)-9-tricosene; MetaCyc CPD-7933
heneicosane (cpd24984): formula C21H44, charge 0, mass 296.0; SMILES CCCCCCCCCCCCCCCCCCCCC; InChIKey FNAZRRHPUDJQCJ-UHFFFAOYSA-N; synonyms henicosane; n-heneicosane; MetaCyc CPD-7935; reaction: H+ + docosanal <=> CO + heneicosane (rxn37846)
n-nonadecane (cpd24986): formula C19H40, charge 0, mass 268.0; SMILES CCCCCCCCCCCCCCCCCCC; InChIKey LQERIDTXQFOHKA-UHFFFAOYSA-N; synonyms nonadecane; MetaCyc CPD-7942; reaction: H+ + eicosanal <=> CO + n-nonadecane (rxn37847)
n-pentacosane (cpd24987): formula C25H52, charge 0, mass 352.0; SMILES CCCCCCCCCCCCCCCCCCCCCCCCC; InChIKey YKNWIILGEFFOPE-UHFFFAOYSA-N; synonyms pentacosane; MetaCyc CPD-7944; reaction: H+ + hexacosanal <=> CO + n-pentacosane (rxn28932)
3-hydroxy-3'-4'-didehydro-beta,psi-caroten-4-one (cpd24988): formula C40H52O2, charge 0, mass 564.0; SMILES CC(C)=C\C=C/C(C)=C/C=C/C(C)=C/C=C/C(C)=C/C=C/C=C(C)/C=C/C=C(C)/C=C/C1C(C)C(=O)C(=O)CC1(C)C; InChIKey HGRPTOGKGJOFQD-AYQHOUQYSA-N; synonyms 3-hydroxy-4-ketotorulene; HDCO; MetaCyc CPD-7951; reaction: O2 + 4-ketotorulene + Donor-H2 <=> H2O + Acceptor + 3-hydroxy-3'-4'-didehydro-beta,psi-caroten-4-one (rxn24700)
4',5-dihydroxy-3,3',7,8-tetramethoxyflavone (cpd24990): formula C19H18O8, charge 0, mass 374.0; SMILES COc1cc(-c2oc3c(OC)c(OC)cc(O)c3c(=O)c2OC)ccc1O; InChIKey DGUWNYKZOJRCQQ-UHFFFAOYSA-N; synonyms ternatin; MetaCyc CPD-7954
3R,3'R-astaxanthin (cpd24992): formula C40H52O4, charge 0, mass 596.0; SMILES CC1=C(/C=C/C(C)=C/C=C/C(C)=C/C=C/C=C(C)/C=C/C=C(C)/C=C/C2=C(C)C(=O)[C@H](O)CC2(C)C)C(C)(C)C[C@@H](O)C1=O; InChIKey MQZIGYBFDRPAKN-OXBRSLPGSA-N; MetaCyc CPD-7957
3R,3'S-astaxanthin (cpd24993): formula C40H52O4, charge 0, mass 596.0; SMILES CC1=C(/C=C/C(C)=C/C=C/C(C)=C/C=C/C=C(C)/C=C/C=C(C)/C=C/C2=C(C)C(=O)[C@@H](O)CC2(C)C)C(C)(C)C[C@@H](O)C1=O; InChIKey MQZIGYBFDRPAKN-GNBIBNSWSA-N; synonyms meso-astaxanthin; MetaCyc CPD-7958
bixin dimethyl ester (cpd24997): formula C26H32O4, charge 0, mass 408.0; SMILES COC(=O)/C=C/C(C)=C/C=C/C(C)=C/C=C/C=C(C)/C=C/C=C(C)/C=C/C(=O)OC; InChIKey UNTSJRBZLAUZBX-VBBCTIIMSA-N; MetaCyc CPD-7973; reaction: S-Adenosyl-L-methionine + Bixin <=> S-Adenosyl-homocysteine + bixin dimethyl ester (rxn24717)
metabisulfite (cpd25000): formula O5S2, charge -2, mass 146.0; SMILES O=S([O-])S(=O)(=O)[O-]; InChIKey WBZKQQHYRPRKNJ-UHFFFAOYSA-L; MetaCyc CPD-7987
DFML (cpd25001): formula C7H14F2N2O2, charge 0, mass 196.0; SMILES NC(CCCC[NH3+])(C(=O)[O-])C(F)F; InChIKey WNICGTIQUHHISW-UHFFFAOYSA-N; synonyms DL -alpha-difluoromethyllysine; MetaCyc CPD-7990
2-methylvaleryl-CoA (cpd25002): formula C27H42N7O17P3S, charge -4, mass 865.0; SMILES CCCC(C)C(=O)SCCNC(=O)CCNC(=O)[C@H](O)C(C)(C)COP(=O)([O-])OP(=O)([O-])OC[C@H]1O[C@@H](n2cnc3c(N)ncnc32)[C@H](O)[C@@H]1OP(=O)([O-])[O-]; InChIKey LHPULTTWLKQXCY-XGGCCDIMSA-J; synonyms 2-methylpentanoyl-CoA; MetaCyc CPD-7991; ChEBI 167615; reaction: ATP + CoA + 2-methylpentanoate <=> PPi + AMP + 2-methylvaleryl-CoA (rxn56215)
1,6-diaminohexane (cpd25003): formula C6H18N2, charge 2, mass 116.0; SMILES [NH3+]CCCCCC[NH3+]; InChIKey NAQMVNRVTILPCV-UHFFFAOYSA-P; MetaCyc CPD-7992
O-alpha-D-galactopyranosyl-(1->2)-3-O-methyl-chiro-inositol (cpd25012): formula C13H24O11, charge 0, mass 356.0; SMILES CO[C@H]1[C@H](O)[C@@H](O)[C@@H](O)[C@H](O)[C@@H]1O[C@H]1O[C@H](CO)[C@H](O)[C@H](O)[C@H]1O; InChIKey RSYNCMYDVZFZBP-KERYTHSYSA-N; synonyms galactopinitol B; MetaCyc CPD-8048; reaction: Galactinol + D-Pinitol <=> L-Inositol + O-alpha-D-galactopyranosyl-(1->2)-3-O-methyl-chiro-inositol (rxn24745)
neo-inositol (cpd25014): formula C6H12O6, charge 0, mass 180.0; SMILES O[C@H]1[C@H](O)[C@H](O)[C@H](O)[C@@H](O)[C@H]1O; InChIKey CDAISMWEOUEBRE-DCLYFUHFSA-N; synonyms 1,2,3/4,5,6-cyclohexanehexol; MetaCyc CPD-8053
1L-chiro-inositol (cpd25015): formula C6H12O6, charge 0, mass 180.0; SMILES O[C@H]1[C@H](O)[C@@H](O)[C@H](O)[C@H](O)[C@H]1O; InChIKey CDAISMWEOUEBRE-SHFUYGGZSA-N; synonyms 1,2,4/3,5,6 cyclohexanehexol; MetaCyc CPD-8055
epi-inositol (cpd25017): formula C6H12O6, charge 0, mass 180.0; SMILES O[C@H]1[C@@H](O)[C@@H](O)[C@@H](O)[C@@H](O)[C@@H]1O; InChIKey CDAISMWEOUEBRE-NIPYSYMMSA-N; synonyms 1,2,3,4,5/6-cyclohexanehexol; MetaCyc CPD-8059
cis-inositol (cpd25018): formula C6H12O6, charge 0, mass 180.0; SMILES O[C@H]1[C@@H](O)[C@@H](O)[C@@H](O)[C@@H](O)[C@H]1O; InChIKey CDAISMWEOUEBRE-JMVOWJSSSA-N; synonyms 1,2,3,4,5,6/0-cyclohexanehexol; MetaCyc CPD-8060
allo-inositol (cpd25019): formula C6H12O6, charge 0, mass 180.0; SMILES O[C@H]1[C@H](O)[C@H](O)[C@@H](O)[C@@H](O)[C@H]1O; InChIKey CDAISMWEOUEBRE-OQYPVSDDSA-N; synonyms 1,2,3,4/5,6-cyclohexanehexol; MetaCyc CPD-8061
1-O-methyl-muco-inositol (cpd25020): formula C7H14O6, charge 0, mass 194.0; SMILES CO[C@H]1[C@H](O)[C@H](O)[C@@H](O)[C@H](O)[C@@H]1O; InChIKey DSCFFEYYQKSRSV-QJGAQZTCSA-N; synonyms D-1-O-methyl-muco-inositol; MetaCyc CPD-8064
kaempferol 3-O-[6-(4-coumaroyl)-beta-D-glucosyl-(1->2)-glucosyl-(1->2)-beta-D-glucoside (cpd25023): formula C42H45O23, charge -1, mass 918.0; SMILES O=C(/C=C/c1ccc(O)cc1)OC[C@@H]1O[C@H](O[C@@H]2[C@@H](O[C@@H]3[C@@H](Oc4c(-c5ccc(O)cc5)oc5cc([O-])cc(O)c5c4=O)O[C@@H](CO)[C@H](O)[C@H]3O)O[C@@H](CO)[C@H](O)[C@H]2O)[C@@H](O)[C@H](O)[C@H]1O; InChIKey LFLDSGWMOQHQIG-QSNQBEPESA-M; MetaCyc CPD-8069; reaction: 4-Coumaroyl-CoA + kaempferol 3-O-beta-D-glucosyl-(1->2)-glucosyl-(1->2)-beta-D-glucoside <=> CoA + kaempferol 3-O-[6-(4-coumaroyl)-beta-D-glucosyl-(1->2)-glucosyl-(1->2)-beta-D-glucoside (rxn24759)